Cd83 (MGI:MGI:1328316)
Organism: Mus musculus
Type: Gene Ontology causal activity model

Annotated activities:
- Cd83 acts causally upstream of or within positive regulation of interleukin-2 production [mutant phenotype: PMID 15322158]
- Cd83 acts causally upstream of or within positive regulation of CD4-positive, alpha-beta T cell differentiation (occurs in blood) [mutant phenotype: PMID 15322158]
- Cd83 acts causally upstream of or within positive regulation of interleukin-10 production [mutant phenotype: PMID 15322158]
- Cd83 acts in production of molecular mediator involved in inflammatory response [mutant phenotype: PMID 36875129]
- Cd83 acts causally upstream of or within protein stabilization [mutant phenotype: PMID 36875129]
- Cd83 acts causally upstream of or within wound healing involved in inflammatory response [mutant phenotype: PMID 36875129]
- Cd83 acts in regulation of interleukin-4-mediated signaling pathway [mutant phenotype: PMID 36875129]
- Cd83 acts causally upstream of or within positive regulation of CD4-positive, alpha-beta T cell differentiation (occurs in bone marrow) [mutant phenotype: PMID 15322158]
- Cd83 acts causally upstream of or within obsolete response to organic cyclic compound (occurs in CD4-positive, alpha-beta T cell) [mutant phenotype: PMID 15322158]
- Cd83 acts causally upstream of or within positive regulation of CD4-positive, alpha-beta T cell differentiation (occurs in spleen) [mutant phenotype: PMID 15322158]
- Cd83 acts causally upstream of or within negative regulation of interleukin-4 production [mutant phenotype: PMID 15322158]
- Cd83 has ubiquitin ligase inhibitor activity [mutant phenotype: PMID 36875129]
Other statements:
- Cd83 (active in plasma membrane) [direct assay: PMID 36875129]
- Cd83 (located in external side of plasma membrane (part of CD4-positive, alpha-beta T cell; part of blood)) [direct assay: PMID 15322158]